RHEA:81103: (2E,6E)-farnesyl diphosphate = (5S,9S,10S)-drim-7-en-11-yl diphosphate

Left side:
- (2E,6E)-farnesyl diphosphate [2-trans,6-trans-farnesyl diphosphate(3−)]: CHEBI:175763; formula C15H25O7P2, charge -3; SMILES CC(C)=CCC/C(C)=C/CC/C(C)=C/COP(=O)([O-])OP(=O)([O-])[O-]
Right side:
- (5S,9S,10S)-drim-7-en-11-yl diphosphate [(5S,9S,10S)-drim-7-en-11-yl diphosphate(3−)]: CHEBI:149665; formula C15H25O7P2, charge -3; SMILES CC1=CC[C@H]2C(C)(C)CCC[C@]2(C)[C@H]1COP(=O)([O-])OP(=O)([O-])[O-]
Reaction SMILES (left to right): CC(C)=CCC/C(C)=C/CC/C(C)=C/COP(=O)([O-])OP(=O)([O-])[O-]>>[H][C@@]12CC=C(C)[C@H](COP(=O)([O-])OP(=O)([O-])[O-])[C@@]1(C)CCCC2(C)C
Status: approved, chemically balanced.

Enzymes curated in Swiss-Prot (2 proteins, 2 organisms):
- Streptantibioticus cattleyicolor (strain ATCC 35852 / DSM 46488 / JCM 4925 / NBRC 14057 / NRRL 8057) (Streptomyces cattleya): SCATT_56060, Drimenyl diphosphate synthase (F8JSS1; physiological direction left-to-right; experimental; PMID:36416740)
- Streptomyces showdoensis: VO63_21045, Drimenyl diphosphate synthase (A0A2P2GK84; physiological direction left-to-right; experimental; PMID:36416740)

Literature: PMID:36416740
